One subsystem of Genome-scale metabolic model of Staphylococcus epidermidis ATCC 12228 (BioModels MODEL2012220002), a genome-scale metabolic model of Staphylococcus epidermidis ATCC 12228: 10 reactions and 12 genes.

1. Acetylornithine transaminase, EC 2.6.1.11
   N-Acetyl-L-glutamate 5-semialdehyde + L-Glutamate => N2-Acetyl-L-ornithine + 2-Oxoglutarate  (cytosol)
   Genes: NP_764764.1
   Rhea 18049, 18050; KEGG R02283; MetaNetX MNXR95388, MNXR30610

2. Aspartate kinase, EC 2.7.2.4
   L-Aspartate + ATP => 4-Phospho-L-aspartate + ADP  (cytosol)
   Genes: NP_764563.1 or NP_764628.1
   Rhea 23776, 23777; KEGG R00480; MetaNetX MNXR96085, MNXR861

3. Aspartate-semialdehyde dehydrogenase, EC 1.2.1.11
   L-Aspartate 4-semialdehyde + NADP+ + Phosphate <=> 4-Phospho-L-aspartate + H+ + NADPH  (cytosol)
   Genes: NP_764629.1
   Rhea 24284, 24285; KEGG R02291; MetaNetX MNXR96039, MNXR832

4. Diaminopimelate decarboxylase, EC 4.1.1.20
   Meso-2,6-Diaminoheptanedioate + H+ => CO2 + L-Lysine  (cytosol)
   Genes: NP_764635.1
   Rhea 15101, 15102; KEGG R00451; MetaNetX MNXR97141, MNXR1430

5. Homoserine dehydrogenase (NADPH), EC 1.1.1.3
   L-Homoserine + NADP+ <=> L-Aspartate 4-semialdehyde + H+ + NADPH  (cytosol)
   Genes: NP_764564.1
   Rhea 15761, 15762; KEGG R01775; MetaNetX MNXR100734, MNXR3045

6. Dihydrodipicolinate synthase
   L-Aspartate 4-semialdehyde + Pyruvate => 2,3-Dihydrodipicolinate + H+ + 2 H2O  (cytosol)
   Genes: NP_764630.1
   Rhea 14845, 14846; MetaNetX MNXR125801, MNXR1557

7. Dihydrodipicolinate reductase (NADPH), EC 1.3.1.26
   2,3-Dihydrodipicolinate + H+ + NADPH => NADP+ + 2,3,4,5-Tetrahydrodipicolinate  (cytosol)
   Genes: NP_764631.1
   Rhea 24344, 24345; MetaNetX MNXR134418, MNXR1556

8. Tetrahydrodipicolinate succinylase, EC 2.3.1.117
   H2O + Succinyl-CoA + 2,3,4,5-Tetrahydrodipicolinate => CoA + N-Succinyl-2-L-amino-6-oxoheptanedioate  (cytosol)
   Genes: NP_764632.1
   Rhea 17325, 17326; KEGG R04365; MetaNetX MNXR104806, MNXR5036

9. Succinyl-diaminopimelate desuccinylase, EC 3.5.1.18
   H2O + N-Succinyl-LL-2,6-diaminoheptanedioate => LL-2,6-Diaminoheptanedioate + Succinate  (cytosol)
   Genes: NP_763771.1 or NP_764979.1
   Rhea 22608, 22609; KEGG R02734; MetaNetX MNXR104300, MNXR4792

10. UDP-N-acetylmuramoyl-L-alanyl-D-glutamyl-meso-2,6-diaminopimeloyl-D-alanyl-D-alanine synthetase, EC 6.3.2.10
   D-Alanyl-D-alanine + ATP + UDP-N-acetylmuramoyl-L-alanyl-D-gamma-glutamyl-meso-2,6-diaminopimelate => ADP + H+ + Phosphate + UDP-N-acetylmuramoyl-L-alanyl-D-glutamyl-meso-2,6-diaminopimeloyl-D-alanyl-D-alanine  (cytosol)
   Genes: NP_765235.1
   Rhea 28374, 28375; KEGG R04617; MetaNetX MNXR105094, MNXR5251

Genes: NP_764764.1, NP_764629.1, NP_764563.1, NP_764628.1, NP_764635.1, NP_764631.1, NP_764630.1, NP_764564.1, NP_763771.1, NP_764979.1, NP_764632.1, NP_765235.1

Subsystem: sep00300